Ligand: Uridine 5'-diphosphate
Organism: Homo sapiens

Receptors in cell-cell communication lists:
- GPR17 (Uracil nucleotide/cysteinyl leukotriene receptor): listed by MEBOCOST, MetaLinksDB; metabolite receptor; metabolite activation; metabolite binding; score 920
- P2RY14 (P2Y purinoceptor 14): listed by MEBOCOST, MetaLinksDB; metabolite receptor; metabolite activation; metabolite binding; score 899
- P2RY6 (P2Y purinoceptor 6): listed by MEBOCOST, MetaLinksDB; metabolite receptor; metabolite activation; metabolite binding; score 985; PMID 24335194
- ADORA1 (Adenosine receptor A1): listed by MetaLinksDB; metabolite binding; score 545
- ADORA2A (Adenosine receptor A2a): listed by MetaLinksDB; metabolite binding; score 556
- ADORA2B (Adenosine receptor A2b): listed by MetaLinksDB; metabolite binding; score 524
- ADRA1A (Alpha-1A adrenergic receptor): listed by MetaLinksDB; metabolite binding; score 917
- ADRA1B (Alpha-1B adrenergic receptor): listed by MetaLinksDB; metabolite binding; score 917
- ADRA1D (Alpha-1D adrenergic receptor): listed by MetaLinksDB; metabolite binding; score 917
- AGTR1 (Type-1 angiotensin II receptor): listed by MetaLinksDB; metabolite binding; score 917
- AVPR1A (Vasopressin V1a receptor): listed by MetaLinksDB; metabolite binding; score 917
- BDKRB1 (B1 bradykinin receptor): listed by MetaLinksDB; metabolite binding; score 917
- CCKAR (Cholecystokinin receptor type A): listed by MetaLinksDB; metabolite binding; score 917
- CCKBR (Gastrin/cholecystokinin type B receptor): listed by MetaLinksDB; metabolite binding; score 917
- EDNRA (Endothelin-1 receptor): listed by MetaLinksDB; metabolite binding; score 917
- EDNRB (Endothelin receptor type B): listed by MetaLinksDB; metabolite binding; score 917
- GHSR (Growth hormone secretagogue receptor type 1): listed by MetaLinksDB; metabolite binding; score 917
- GNRHR (Gonadotropin-releasing hormone receptor): listed by MetaLinksDB; metabolite binding; score 917
- GPR35 (G protein-coupled receptor 35): listed by MetaLinksDB; metabolite activation; score 800
- GPR65 (G protein-coupled receptor 65): listed by MetaLinksDB; metabolite binding; score 917
- GRPR (Gastrin-releasing peptide receptor): listed by MetaLinksDB; metabolite binding; score 917
- HCRTR1 (Orexin/Hypocretin receptor type 1): listed by MetaLinksDB; metabolite binding; score 917
- HCRTR2 (Orexin receptor type 2): listed by MetaLinksDB; metabolite binding; score 917
- HTR2B (5-hydroxytryptamine receptor 2B): listed by MetaLinksDB; metabolite binding; score 917
- HTR2C (5-hydroxytryptamine receptor 2C): listed by MetaLinksDB; metabolite binding; score 917
- KISS1R (KiSS-1 receptor): listed by MetaLinksDB; metabolite binding; score 917
- LPAR1 (Lysophosphatidic acid receptor 1): listed by MetaLinksDB; metabolite binding; score 917
- LPAR2 (Lysophosphatidic acid receptor 2): listed by MetaLinksDB; metabolite binding; score 917
- LPAR3 (Lysophosphatidic acid receptor 3): listed by MetaLinksDB; metabolite binding; score 923
- LPAR6 (Lysophosphatidic acid receptor 6): listed by MetaLinksDB; metabolite activation; score 908
- LTB4R (Leukotriene B4 receptor 1): listed by MetaLinksDB; metabolite binding; score 917
- LTB4R2 (Leukotriene B4 receptor 2): listed by MetaLinksDB; metabolite binding; score 917
- MCHR1 (Melanin-concentrating hormone receptor 1): listed by MetaLinksDB; metabolite binding; score 917
- MCHR2 (Melanin-concentrating hormone receptor 2): listed by MetaLinksDB; metabolite binding; score 917
- MLNR (Motilin receptor): listed by MetaLinksDB; metabolite binding; score 917
- NMBR (Neuromedin-B receptor): listed by MetaLinksDB; metabolite binding; score 917
- NMUR1 (Neuromedin-U receptor 1): listed by MetaLinksDB; metabolite binding; score 917
- NMUR2 (Neuromedin-U receptor 2): listed by MetaLinksDB; metabolite binding; score 917
- NPFFR1 (Neuropeptide FF receptor 1): listed by MetaLinksDB; metabolite binding; score 917
- NPFFR2 (Neuropeptide FF receptor 2): listed by MetaLinksDB; metabolite binding; score 917
- NPSR1 (Neuropeptide S receptor): listed by MetaLinksDB; metabolite binding; score 917
- NTSR1 (Neurotensin receptor type 1): listed by MetaLinksDB; metabolite binding; score 917
- NTSR2 (Neurotensin receptor type 2): listed by MetaLinksDB; metabolite binding; score 917
- OPN4 (Melanopsin): listed by MetaLinksDB; metabolite binding; score 917
- OXTR (Oxytocin receptor): listed by MetaLinksDB; metabolite binding; score 917
- P2RX1 (P2X purinoceptor 1): listed by MetaLinksDB; metabolite activation; score 824
- P2RX2 (P2X purinoceptor 2): listed by MetaLinksDB; metabolite activation; score 818
- P2RX3 (P2X purinoceptor 3): listed by MetaLinksDB; metabolite activation; score 800
- P2RX4 (P2X purinoceptor 4): listed by MetaLinksDB; metabolite activation; score 821
- P2RX6 (P2X purinoceptor 6): listed by MetaLinksDB; metabolite activation; score 817
- P2RY1 (P2Y purinoceptor 1): listed by MetaLinksDB; metabolite activation; score 964
- P2RY10 (Putative P2Y purinoceptor 10): listed by MetaLinksDB; metabolite activation; score 909
- P2RY13 (P2Y purinoceptor 13): listed by MetaLinksDB; metabolite activation; score 838
- P2RY2 (P2Y purinoceptor 2): listed by MetaLinksDB; metabolite activation; score 920
- P2RY4 (P2Y purinoceptor 4): listed by MetaLinksDB; metabolite activation; score 836
- P2RY8 (S-geranylgeranyl-glutathione receptor P2RY8): listed by MetaLinksDB; metabolite activation; score 800
- PROKR1 (Prokineticin receptor 1): listed by MetaLinksDB; metabolite binding; score 917
- PROKR2 (Prokineticin receptor 2): listed by MetaLinksDB; metabolite binding; score 917
- PTGER1 (Prostaglandin E2 receptor EP1 subtype): listed by MetaLinksDB; metabolite binding; score 917
- PTGFR (Prostaglandin F2-alpha receptor): listed by MetaLinksDB; metabolite binding; score 917
- QRFPR (Pyroglutamylated RF-amide peptide receptor): listed by MetaLinksDB; metabolite binding; score 917
- TBXA2R (Thromboxane A2 receptor): listed by MetaLinksDB; metabolite binding; score 917
- TRHR (Thyrotropin-releasing hormone receptor): listed by MetaLinksDB; metabolite binding; score 917
- UTS2R (Urotensin-2 receptor): listed by MetaLinksDB; metabolite binding; score 917